PGM1 (Homo sapiens): relations recorded in HumanCyc
Pathway Commons derived these pairs by rule from the database's reactions. Any PMIDs belong to those reactions, and may not test the pair.

PGM1 catalyses a step that follows the step catalysed by ADPGK [PMID 2533352, 4829444, 7902568, 22219026, 22492991, 23168256 and 1 more]; GDPGP1 [PMID 2533352, 21507950]; PHKA1 [PMID 2533352]; PHKA2 [PMID 2533352]; PHKB [PMID 2533352]; PHKG1 [PMID 2533352]; PHKG2 [PMID 2533352].
PGM1 catalyses a step that precedes the step catalysed by G6PC1 [PMID 2533352, 8211187]; G6PC2 [PMID 2533352, 14722102]; G6PC3 [PMID 2533352, 12965222]; G6PD [PMID 2533352, 4382012, 4829444, 8119488, 13575411]; GDPGP1 [PMID 2533352, 21507950]; ISYNA1 [PMID 2533352, 4829444, 12941308, 15024000]; PGM2L1 [PMID 2533352].